Ortholog: nondiscriminating glutamyl-tRNA synthetase
KEGG ortholog K09698
Symbol: gltX
EC: 6.1.1.24

Reactions catalysed
- ATP + L-Glutamate + tRNA(Gln) <=> AMP + Diphosphate + L-Glutamyl-tRNA(Gln) (R03651)
- tRNA(Glu) + L-Glutamate + ATP <=> L-Glutamyl-tRNA(Glu) + Diphosphate + AMP (R05578)

Pathways
- Aminoacyl-tRNA biosynthesis (map00970)
- Metabolic pathways (map01100)
- Biosynthesis of cofactors (map01240)

Functional classification
- KEGG Orthology (KO) > Brite Hierarchies > Protein families: metabolism > Amino acid related enzymes
- KEGG Orthology (KO) > Brite Hierarchies > Protein families: genetic information processing > Transfer RNA biogenesis
- Enzymes > 6. Ligases > 6.1  Forming carbon-oxygen bonds > 6.1.1  Ligases forming aminoacyl-tRNA and related compounds > 6.1.1.24  glutamate---tRNAGln ligase
- Amino acid related enzymes > Aminoacyl-tRNA synthetase > Class I (A)
- Transfer RNA biogenesis > Prokaryotic type > Aminoacyl-tRNA synthetases (AARSs) > Other AARSs
- Aminoacyl-tRNA synthetases [br01613.html] > Aminoacyl-tRNA synthetases in prokaryotes and eukaryotes

Genes in model organisms
- Bacillus subtilis subsp. subtilis 168: gltX

Cross-references
- COG: COG0008
- GO: 0050561

References
- Breton R et al. Glutamyl-tRNA synthetases of Bacillus subtilis 168T and of Bacillus stearothermophilus. Cloning and sequencing of the gltX genes and comparison with other aminoacyl-tRNA synthetases. J Biol Chem 265:18248-55 (1990) PMID:2120226
